Pathway figure: The metabolic pathway of adrenal cortex hormone
Paper: Diagnosis of female 17α-hydroxylase deficiency after gonadectomy: a case report. Yukiko Mikami, et al. J Med Case Rep. 2019;13:235. PMC6664496, F1

Caption: The metabolic pathway of adrenal cortex hormone. The variant of CYP17A1 gene caused the deficiency of 17α-hydroxylase and metabolic disturbances from pregnenolone and progesterone to 17α-hydroxypregnenolone and 17α-hydroxyprogesterone. As a result, it causes excess of mineral corticoid and depression of glucocorticoid and sex steroid hormone
